Uncharacterized ABC transporter ATP-binding protein ytfR (ytfR, b4485, UniProt Q6BEX0)

Organism: Escherichia coli K-12 MG1655
EC: 7.5.2.9
Location: Cytoplasmic
General function: Involved in nucleotide binding
Specific function: Specific function unknown

Reactions
ADP + Phosphate + 4 Hydrogen ion + Heme + Nickel(2+) + Iron chelate + Taurine + Molybdate + Magnesium + Fe3+ + Potassium + Polyamine + vitamin B12 + Sulfate + glycerol-3-phosphate + Phosphonate + D-Maltose <=> Adenosine triphosphate + 3 Hydrogen ion + Water (R00086; PMID 21988831)

Metabolites
Adenosine triphosphate; ADP; D-Galactose; Hydrogen ion; Phosphate; Ribose; Water

Gene Ontology
Function: adenyl nucleotide binding; adenyl ribonucleotide binding; ATP binding; ATPase activity; binding; catalytic activity; hydrolase activity; hydrolase activity, acting on acid anhydrides; hydrolase activity, acting on acid anhydrides, in phosphorus-containing anhydrides; nucleoside binding; nucleoside-triphosphatase activity; nucleotide binding; purine nucleoside binding; pyrophosphatase activity

References
PMID 9278503, PMID 7610040, PMID 16738553, PMID 16397293